Ifnl3 (MGI:MGI:2450574)
Organism: Mus musculus
Type: Gene Ontology causal activity model

Annotated activities:
- Ifnl3 acts causally upstream of or within innate immune response [PMID 16751416]
- Ifnl3 has signaling receptor binding [PMID 12483210]
Other statements:
- Ifnl3 (located in extracellular region) [PMID 16751416]